Drug: Tesnatilimab (USAN/INN)
KEGG drug D12179

## Properties
- Formula: C6386H9862N1688O2015S40
- Exact mass: 143716.9952
- Mol weight: 143805.40
- Type: Peptide Monoclonal antibody
- Sequence: (Heavy chain) QVHLQESGPG LVKPSETLSL TCTVSDDSIS SYYWSWIRQP PGKGLEWIGH ISYSGSANYN PSLKSRVTIS VDTSKNQFSL KLSSVTAADT AVYYCANWDD AFNIWGQGTM VTVSSASTKG PSVFPLAPCS RSTSESTAAL GCLVKDYFPE PVTVSWNSGA LTSGVHTFPA VLQSSGLYSL SSVVTVPSSS LGTKTYTCNV DHKPSNTKVD KRVESKYGPP CPPCPAPEFL GGPSVFLFPP KPKDTLMISR TPEVTCVVVD VSQEDPEVQF NWYVDGVEVH NAKTKPREEQ FNSTYRVVSV LTVLHQDWLN GKEYKCKVSN KGLPSSIEKT ISKAKGQPRE PQVYTLPPSQ EEMTKNQVSL TCLVKGFYPS DIAVEWESNG QPENNYKTTP PVLDSDGSFF LYSRLTVDKS RWQEGNVFSC SVMHEALHNH YTQKSLSLSL GK (Light chain) EIVLTQSPGT LSLSPGERAT LSCRASQSVS SSYLAWYQQK PGQAPRLLIY GASSRATGIP DRFSGSGSGT DFTLTISRLE PEDFAVYYCQ QYGSSPWTFG QGTKVEIKRT VAAPSVFIFP PSDEQLKSGT ASVVCLLNNF YPREAKVQWK VDNALQSGNS QESVTEQDSK DSTYSLSSTL TLSKADYEKH KVYACEVTHQ GLSSPVTKSF NRGEC (Disulfide bridge: H22-H95, H129-L215, H142-H198, H221-H'221, H224-H'224, H256-H316, H362-H420, H'22-H'95, H'129-L'215, H'142-H'198, H'256-H'316, H'362- H'420, L23-L89, L135-L195, L'23-L'89, L'135-L'195)

## Efficacy
- Anti-inflammatory disease

## Targets
- KLRK1 (CD314, NKG2D)

## Pathways of the targets
- Natural killer cell mediated cytotoxicity (hsa04650)

## Classification
- Target-based classification of drugs > Cell surface molecules and ligands > Other cell surface molecules > CD molecules > KLRK1 (CD314, NKG2D)

## Comment
- Treatment of Crohn's disease

## Cross-references
- CAS: 2242758-08-1
- PubChem: 497620592
